SynGO synapse annotation of Gpr151
GO-CAM causal activity model. Organism: Mus musculus.
Rationale: Figure 1, S3: immunogold labeling of GPR151 and electron microscopy of the interpeduncular nucleus (IPN) of mouse brains showed synaptic localization of GPR151 mostly at the plasma membrane with a minor proportion of GPR151 observed at SVs and active zones. Distribution in n=50 synaptic terminals from 3 WT mice that contained an active zone; 74% of particles at plasma membrane, 5% at AZ, 10% at SV, 1% at DCV (remaining particles were classified as 'other'). Fig. S2a,b: The majority of GPR151-expressing neurons (70%) are cholinergic neurons. Based on the known transmembrane topology of this protein, "integral component of ... membrane" term was selected.. Experimental description: Supplemental Figure S3 shows the schematic of the brain area dissected for EM (referring to mouse brain used in Figure 1). "Representative micrographs of pre-embedding immunogold EM analyses showing GPR151 immunogold particles at habenular terminals of WT mice indicating synaptic ..." Supplemental M&M: "A combination of three different GPR151 antibodies (30 ug of rabbit polyclonal anti-GPR151 (Sigma, RRID:AB_10743863), 10 ug of goat polyclonal anti-GPR151 (Santa Cruz, RRID:AB_2113821) and 20 ul of mouse polyclonal anti-GPR151 (Sigma, RRID:AB_10608138) were coupled to 15 mg of beads per sample during 24 hr at 37°C in 1.5 ml volume."
Gene products: Gpr151

Annotated activities:
1. activity of Gpr151 [PMID 32098843]
   occurs in: presynaptic membrane (part of midbrain) [PMID 32098843]